Ighmbp2 (MGI:MGI:99954)
GO-CAM causal activity model. Organism: Mus musculus.

Annotated activities:
- Ighmbp2 has G-rich single-stranded DNA binding [direct assay: PMID 8493094]
- Ighmbp2 has identical protein binding [sequence orthology: PMID 19299493]
- Ighmbp2 acts causally upstream of or within spinal cord motor neuron differentiation [mutant phenotype: PMID 19299493]
- Ighmbp2 acts causally upstream of or within neuromuscular process [mutant phenotype: PMID 15888478]
- Ighmbp2 acts causally upstream of or within negative regulation of transcription by RNA polymerase II [direct assay: PMID 15358184]
- Ighmbp2 has tRNA binding [sequence orthology: PMID 19299493]
Other statements:
- Ighmbp2 (located in neuronal cell body (part of motor neuron; part of lower back nerve)) [direct assay: PMID 15269181]
- Ighmbp2 (located in neuronal cell body (part of spinal cord; part of motor neuron)) [direct assay: PMID 15269181]